Autophagy and NAD+ metabolism in neuronal health and disease
Autophagy–NAD+ axis: emerging insights into neuronal homeostasis and neurodegenerative diseases. Gamze Kocak, et al. Front Mol Biosci. 2025 Nov 26;12(NA). PMC12689421, F1

Autophagy and NAD+ metabolism in neuronal health and disease. Schematic overview illustrating the interplay between autophagy and NAD+ metabolism in maintaining neuronal homeostasis. Autophagy can be initiated through mTOR-dependent or mTOR-independent pathways, driving the formation of phagophores that elongate and capture autophagic cargo (such as damaged organelles, protein aggregates, lipid droplets) to form autophagosomes. The autophagosomes subsequently fuse with the lysosomes to degrade the autophagic cargo, thereby ensuring organelle turnover and recycling of the macromolecular breakdown products to aid metabolic homeostasis. Apart from cellular macromolecules and organelles, autophagy maintains intracellular NAD pool. NAD+ levels are sustained through multiple biosynthesis pathways, including the salvage, the Preiss–Handler, and de novo pathways. Among these, the salvage pathway predominates, recycling NAM (a by-product of NAD+-consuming enzymes such as sirtuins, PARPs, and CD38) back into NAD+. A healthy neuron is maintained by adequate autophagy and intracellular NAD+ levels, maintaining metabolic and cellular homeostasis, genomic stability, and efficient organelle turnover. In contrast, malfunction of autophagy or depletion of the NAD pool during ageing and neurodegeneration leads to neuronal cell death

Possible Homo sapiens genes, matched automatically to the figure's text: MTOR, LAMP1, NAMPT, NAPRT, CD38, QPRT
